Curated chemical-gene interactions, Comparative Toxicogenomics Database (part 35 of 72)
Organism: Homo sapiens

- [Air Pollutants results in increased abundance of the compound] which results in decreased expression of MED19 mRNA (PMID 37586242)
- [[Gasoline co-treated with 1-Butanol] results in increased abundance of [the compound co-treated with Polycyclic Aromatic Hydrocarbons]] which results in decreased expression of MED20 mRNA (PMID 29432896)
- [[Gasoline co-treated with Ethanol] results in increased abundance of [the compound co-treated with Polycyclic Aromatic Hydrocarbons]] which results in decreased expression of MED20 mRNA (PMID 29432896)
- [Gasoline results in increased abundance of [the compound co-treated with Polycyclic Aromatic Hydrocarbons]] which results in decreased expression of MED20 mRNA (PMID 29432896)
- [Air Pollutants results in increased abundance of the compound] which results in decreased expression of MED21 mRNA (PMID 37586242)
- [[Gasoline co-treated with 1-Butanol] results in increased abundance of [the compound co-treated with Polycyclic Aromatic Hydrocarbons]] which results in increased expression of MED24 mRNA (PMID 29432896)
- [Air Pollutants results in increased abundance of the compound] which results in decreased expression of MED30 mRNA (PMID 37586242)
- [Air Pollutants results in increased abundance of the compound] which results in decreased expression of MED4 mRNA (PMID 37586242)
- [[Gasoline co-treated with isobutyl alcohol] results in increased abundance of [the compound co-treated with Polycyclic Aromatic Hydrocarbons]] which results in decreased expression of MED7 mRNA (PMID 29432896)
- [Air Pollutants results in increased abundance of the compound] which results in increased expression of MED8 mRNA (PMID 38156290)
- [Air Pollutants results in increased abundance of the compound] which results in increased expression of MEF2A mRNA (PMID 38156290)
- [Vehicle Emissions results in increased abundance of the compound] which results in increased expression of MEF2A mRNA (PMID 36877189)
- [Air Pollutants results in increased abundance of the compound] which results in increased expression of MEF2D mRNA (PMID 37586242)
- [Air Pollutants results in increased abundance of the compound] which results in increased expression of MEFV mRNA (PMID 37586242)
- [Air Pollutants results in increased abundance of the compound analog] which results in decreased expression of MEGF6 mRNA (PMID 38156290)
- [Air Pollutants results in increased abundance of the compound analog] which results in decreased expression of MEGF9 mRNA (PMID 38156290)
- [Air Pollutants results in increased abundance of the compound] which results in decreased expression of MEGF9 mRNA (PMID 38156290)
- [Air Pollutants results in increased abundance of the compound analog] which results in decreased expression of MEIS1 mRNA (PMID 38156290)
- [Air Pollutants results in increased abundance of the compound] which results in decreased expression of MEIS1 mRNA (PMID 38156290)
- [Air Pollutants results in increased abundance of the compound] which results in decreased expression of MEIS2 mRNA (PMID 37586242)
- [Air Pollutants results in increased abundance of the compound] which results in decreased expression of MELK mRNA (PMID 37586242)
- [Air Pollutants results in increased abundance of the compound] which results in increased expression of MEN1 mRNA (PMID 37586242)
- [Air Pollutants results in increased abundance of the compound] which results in increased expression of MERTK mRNA (PMID 38156290)
- [Air Pollutants results in increased abundance of the compound analog] which results in decreased expression of MEST mRNA (PMID 38156290)
- [Air Pollutants results in increased abundance of the compound] which results in decreased expression of MEST mRNA (PMID 37586242, 38156290)
- [[Gasoline co-treated with Ethanol] results in increased abundance of [the compound co-treated with Polycyclic Aromatic Hydrocarbons]] which results in decreased expression of METAP1 mRNA (PMID 29432896)
- [Air Pollutants results in increased abundance of the compound analog] which results in decreased expression of METRNL mRNA (PMID 38156290)
- [Air Pollutants results in increased abundance of the compound] which affects the methylation of METRNL gene (PMID 38723642)
- [Air Pollutants results in increased abundance of the compound] which results in decreased expression of METRNL mRNA (PMID 37586242)
- [Air Pollutants results in increased abundance of the compound] which results in decreased expression of METTL1 mRNA (PMID 37586242)
- [Air Pollutants results in increased abundance of the compound] which results in decreased expression of METTL17 mRNA (PMID 37586242)
- [Gasoline results in increased abundance of [the compound co-treated with Polycyclic Aromatic Hydrocarbons]] which results in increased expression of METTL21A mRNA (PMID 29432896)
- 2-methyl-2H-pyrazole-3-carboxylic acid (2-methyl-4-o-tolylazophenyl)amide inhibits the reaction [the compound results in decreased expression of METTL23 mRNA] (PMID 28655636)
- [Air Pollutants results in increased abundance of the compound] which results in decreased expression of METTL23 mRNA (PMID 37586242)
- [Air Pollutants results in increased abundance of the compound] which results in decreased expression of METTL25 mRNA (PMID 37586242, 38156290)
- [Air Pollutants results in increased abundance of the compound] which results in decreased expression of METTL4 mRNA (PMID 37586242)
- [[Gasoline co-treated with Ethanol] results in increased abundance of [the compound co-treated with Polycyclic Aromatic Hydrocarbons]] which results in decreased expression of METTL5 mRNA (PMID 29432896)
- [Air Pollutants results in increased abundance of the compound] which results in decreased expression of METTL9 mRNA (PMID 37586242)
- [[Vehicle Emissions results in increased abundance of the compound] which co-treated with Allergens] results in increased expression of MEX3C mRNA (PMID 38851342)
- [Vehicle Emissions results in increased abundance of the compound] which results in increased expression of MEX3D mRNA (PMID 36877189)
- [Air Pollutants results in increased abundance of the compound] which results in decreased expression of MFAP1 mRNA (PMID 37586242)
- [Air Pollutants results in increased abundance of the compound] which results in decreased expression of MFAP2 mRNA (PMID 37586242)
- [Vehicle Emissions results in increased abundance of the compound] which results in increased expression of MFAP2 mRNA (PMID 36877189)
- [Air Pollutants results in increased abundance of the compound] which results in increased expression of MFAP4 mRNA (PMID 37586242)
- [Air Pollutants results in increased abundance of the compound] which results in decreased expression of MFAP5 mRNA (PMID 37586242)
- oxidized-L-alpha-1-palmitoyl-2-arachidonoyl-sn-glycero-3-phosphorylcholine promotes the reaction [the compound affects the expression of MFGE8 mRNA] (PMID 17655762)
- the compound promotes the reaction [oxidized-L-alpha-1-palmitoyl-2-arachidonoyl-sn-glycero-3-phosphorylcholine affects the expression of MFGE8 mRNA] (PMID 17655762)
- [Air Pollutants results in increased abundance of the compound] which results in decreased expression of MFHAS1 mRNA (PMID 37586242)
- [Air Pollutants results in increased abundance of the compound analog] which results in decreased expression of MFSD2A mRNA (PMID 38156290)
- [Air Pollutants results in increased abundance of the compound] which results in increased expression of MFSD2A mRNA (PMID 38156290)
- [Air Pollutants results in increased abundance of the compound analog] which results in decreased expression of MGARP mRNA (PMID 38156290)
- [Air Pollutants results in increased abundance of the compound] which results in decreased expression of MGARP mRNA (PMID 37586242, 38156290)
- [[Gasoline co-treated with 1-Butanol] results in increased abundance of [the compound co-treated with Polycyclic Aromatic Hydrocarbons]] which results in decreased expression of MGARP mRNA (PMID 29432896)
- [[Gasoline co-treated with isobutyl alcohol] results in increased abundance of [the compound co-treated with Polycyclic Aromatic Hydrocarbons]] which results in decreased expression of MGARP mRNA (PMID 29432896)
- [Gasoline results in increased abundance of [the compound co-treated with Polycyclic Aromatic Hydrocarbons]] which results in decreased expression of MGARP mRNA (PMID 29432896)
- [[Gasoline co-treated with 1-Butanol] results in increased abundance of [the compound co-treated with Polycyclic Aromatic Hydrocarbons]] which results in decreased expression of MGAT2 mRNA (PMID 29432896)
- [[Gasoline co-treated with Ethanol] results in increased abundance of [the compound co-treated with Polycyclic Aromatic Hydrocarbons]] which results in decreased expression of MGAT2 mRNA (PMID 29432896)
- [[Gasoline co-treated with isobutyl alcohol] results in increased abundance of [the compound co-treated with Polycyclic Aromatic Hydrocarbons]] which results in decreased expression of MGAT2 mRNA (PMID 29432896)
- [Gasoline results in increased abundance of [the compound co-treated with Polycyclic Aromatic Hydrocarbons]] which results in decreased expression of MGAT2 mRNA (PMID 29432896)
- [Air Pollutants results in increased abundance of the compound] which results in decreased expression of MGAT4B mRNA (PMID 37586242)
- [[Gasoline co-treated with 1-Butanol] results in increased abundance of [the compound co-treated with Polycyclic Aromatic Hydrocarbons]] which results in increased expression of MGAT4B mRNA (PMID 29432896)
- [Air Pollutants results in increased abundance of the compound] which results in decreased expression of MGAT5B mRNA (PMID 38156290)
- [Air Pollutants results in increased abundance of the compound] which results in decreased expression of MGLL mRNA (PMID 37586242)
- [Air Pollutants results in increased abundance of the compound] which results in increased expression of MGLL mRNA (PMID 38156290)
- [Air Pollutants results in increased abundance of the compound] which affects the methylation of MGMT gene (PMID 35835166)
- oxidized-L-alpha-1-palmitoyl-2-arachidonoyl-sn-glycero-3-phosphorylcholine promotes the reaction [the compound affects the expression of MGST1 mRNA] (PMID 17655762)
- the compound promotes the reaction [oxidized-L-alpha-1-palmitoyl-2-arachidonoyl-sn-glycero-3-phosphorylcholine affects the expression of MGST1 mRNA] (PMID 17655762)
- [Air Pollutants results in increased abundance of the compound] which results in decreased expression of MGST3 mRNA (PMID 38156290)
- [Air Pollutants results in increased abundance of the compound] which results in decreased expression of MHENCR mRNA (PMID 38156290)
- [Air Pollutants results in increased abundance of the compound] which results in increased expression of MIA2 mRNA (PMID 38156290)
- [Air Pollutants results in increased abundance of the compound] which results in increased expression of MIA3 mRNA (PMID 38156290)
- [Air Pollutants results in increased abundance of the compound] which results in decreased expression of MIB1 mRNA (PMID 37586242)
- [[Gasoline co-treated with 1-Butanol] results in increased abundance of [the compound co-treated with Polycyclic Aromatic Hydrocarbons]] which results in increased expression of MIB2 mRNA (PMID 29432896)
- [[Gasoline co-treated with Ethanol] results in increased abundance of [the compound co-treated with Polycyclic Aromatic Hydrocarbons]] which results in increased expression of MIB2 mRNA (PMID 29432896)
- [Gasoline results in increased abundance of [the compound co-treated with Polycyclic Aromatic Hydrocarbons]] which results in decreased expression of MICA mRNA (PMID 29432896)
- oxidized-L-alpha-1-palmitoyl-2-arachidonoyl-sn-glycero-3-phosphorylcholine promotes the reaction [the compound affects the expression of MICA mRNA] (PMID 17655762)
- the compound promotes the reaction [oxidized-L-alpha-1-palmitoyl-2-arachidonoyl-sn-glycero-3-phosphorylcholine affects the expression of MICA mRNA] (PMID 17655762)
- [Air Pollutants results in increased abundance of the compound] which results in increased expression of MICAL2 mRNA (PMID 38156290)
- [Gasoline results in increased abundance of [the compound co-treated with Polycyclic Aromatic Hydrocarbons]] which results in increased expression of MICALL1 mRNA (PMID 29432896)
- [Air Pollutants results in increased abundance of the compound] which results in decreased expression of MICB mRNA (PMID 37586242)
- oxidized-L-alpha-1-palmitoyl-2-arachidonoyl-sn-glycero-3-phosphorylcholine promotes the reaction [the compound affects the expression of MICB mRNA] (PMID 17655762)
- the compound promotes the reaction [oxidized-L-alpha-1-palmitoyl-2-arachidonoyl-sn-glycero-3-phosphorylcholine affects the expression of MICB mRNA] (PMID 17655762)
- [Air Pollutants results in increased abundance of the compound] which results in decreased expression of MICOS10 mRNA (PMID 37586242)
- [Air Pollutants results in increased abundance of the compound analog] which results in decreased expression of MICOS13 mRNA (PMID 38156290)
- [Air Pollutants results in increased abundance of the compound] which results in decreased expression of MICOS13 mRNA (PMID 38156290)
- [Air Pollutants results in increased abundance of the compound] which results in decreased expression of MICU2 mRNA (PMID 37586242)
- [Air Pollutants results in increased abundance of the compound] which results in decreased expression of MICU3 mRNA (PMID 37586242)
- [Air Pollutants results in increased abundance of the compound analog] which results in decreased expression of MID1 mRNA (PMID 38156290)
- [Air Pollutants results in increased abundance of the compound] which results in decreased expression of MID1 mRNA (PMID 38156290)
- [[Gasoline co-treated with 1-Butanol] results in increased abundance of [the compound co-treated with Polycyclic Aromatic Hydrocarbons]] which results in decreased expression of MID1 mRNA (PMID 29432896)
- [Gasoline results in increased abundance of [the compound co-treated with Polycyclic Aromatic Hydrocarbons]] which results in decreased expression of MID1 mRNA (PMID 29432896)
- [Air Pollutants results in increased abundance of the compound] which results in increased expression of MID1IP1 mRNA (PMID 37586242)
- [Gasoline results in increased abundance of [the compound co-treated with Polycyclic Aromatic Hydrocarbons]] which results in increased expression of MID1IP1 mRNA (PMID 29432896)
- [Air Pollutants results in increased abundance of the compound] which results in increased expression of MID2 mRNA (PMID 38156290)
- [Air Pollutants results in increased abundance of the compound] which results in increased expression of MIDN mRNA (PMID 37586242)
- [Vehicle Emissions results in increased abundance of the compound] which results in increased expression of MIER1 mRNA (PMID 36877189)
- [Air Pollutants results in increased abundance of the compound analog] which results in decreased expression of MIF mRNA (PMID 38156290)
- [Air Pollutants results in increased abundance of the compound] which results in decreased expression of MIF mRNA (PMID 38156290)
- oxidized-L-alpha-1-palmitoyl-2-arachidonoyl-sn-glycero-3-phosphorylcholine promotes the reaction [the compound affects the expression of MIF mRNA] (PMID 17655762)
- the compound promotes the reaction [oxidized-L-alpha-1-palmitoyl-2-arachidonoyl-sn-glycero-3-phosphorylcholine affects the expression of MIF mRNA] (PMID 17655762)
- [Air Pollutants results in increased abundance of the compound] which results in decreased expression of MIGA1 mRNA (PMID 37586242)
- [Air Pollutants results in increased abundance of the compound] which results in decreased expression of MINDY2 mRNA (PMID 37586242)
- [Air Pollutants results in increased abundance of the compound] which results in decreased expression of MINDY3 mRNA (PMID 37586242)
- [Air Pollutants results in increased abundance of the compound analog] which results in decreased expression of MINK1 mRNA (PMID 38156290)
- [Air Pollutants results in increased abundance of the compound] which results in decreased expression of MINK1 mRNA (PMID 38156290)
- [Air Pollutants results in increased abundance of the compound] which results in increased expression of MINK1 mRNA (PMID 37586242)
- [Air Pollutants results in increased abundance of the compound] which results in decreased expression of MINPP1 mRNA (PMID 37586242)
- [Air Pollutants results in increased abundance of the compound] which results in decreased expression of MIPEP mRNA (PMID 37586242)
- [Air Pollutants results in increased abundance of [Carbon co-treated with the compound]] which results in increased expression of MIR107 mRNA (PMID 31268311)
- [Air Pollutants results in increased abundance of the compound] which results in decreased expression of MIR1-1 (PMID 24257509)
- [Air Pollutants results in increased abundance of the compound] which results in decreased expression of MIR12136 mRNA (PMID 38200189)
- [Air Pollutants results in increased abundance of [the compound co-treated with Carbon co-treated with Sulfur Dioxide co-treated with Nitrogen Oxides co-treated with Carbon Monoxide]] which results in increased expression of MIR1224 mRNA (PMID 31268311)
- [Air Pollutants results in increased abundance of the compound] which affects the secretion of MIR1228 (PMID 36640488)
- [Air Pollutants, Occupational results in increased abundance of the compound] which results in increased expression of MIR125A mRNA (PMID 27506416)
- [Air Pollutants results in increased abundance of [Carbon co-treated with the compound]] which results in increased expression of MIR125A mRNA (PMID 31268311)
- [Air Pollutants results in increased abundance of [the compound co-treated with Carbon co-treated with Sulfur Dioxide co-treated with Nitrogen Oxides]] which results in increased expression of MIR125A mRNA (PMID 31268311)
- [Air Pollutants, Occupational results in increased abundance of the compound] which results in increased expression of MIR126 mRNA (PMID 27506416)
- [Air Pollutants results in increased abundance of the compound] which results in decreased expression of MIR126 (PMID 24257509)
- [Air Pollutants results in increased abundance of the compound] which affects the expression of MIR1296 mRNA (PMID 33212358)
- [Air Pollutants results in increased abundance of the compound] which affects the secretion of MIR1323 (PMID 36640488)
- [Air Pollutants results in increased abundance of the compound] which results in decreased expression of MIR135A1 (PMID 24257509)
- [Air Pollutants results in increased abundance of the compound] which affects the secretion of MIR140 (PMID 36640488)
- [Air Pollutants, Occupational results in increased abundance of the compound] which results in increased expression of MIR143 mRNA (PMID 27506416)
- [Air Pollutants results in increased abundance of [the compound co-treated with Carbon co-treated with Sulfur Dioxide co-treated with Nitrogen Oxides]] which results in increased expression of MIR1468 mRNA (PMID 31268311)
- [Air Pollutants results in increased abundance of the compound] which results in decreased expression of MIR146A (PMID 24257509)
- [Air Pollutants results in increased abundance of [Carbon co-treated with the compound]] which results in increased expression of MIR146B mRNA (PMID 31268311)
- [Air Pollutants results in increased abundance of [the compound co-treated with Carbon co-treated with Sulfur Dioxide co-treated with Nitrogen Oxides]] which results in increased expression of MIR146B mRNA (PMID 31268311)
- [Air Pollutants results in increased abundance of the compound] which results in decreased expression of MIR149 mRNA (PMID 34331613)
- MIR149 mRNA affects the susceptibility to [Air Pollutants results in increased abundance of the compound] (PMID 34331613)
- [MIR149 mRNA affects the susceptibility to [Air Pollutants results in increased abundance of the compound]] which results in decreased expression of NFKB1 mRNA (PMID 34331613)
- [MIR149 mRNA affects the susceptibility to [Air Pollutants results in increased abundance of the compound]] which results in decreased expression of NFKB1 protein modified form (PMID 34331613)
- [MIR149 mRNA affects the susceptibility to [Air Pollutants results in increased abundance of the compound]] which results in decreased expression of RELA protein modified form (PMID 34331613)
- [MIR149 mRNA affects the susceptibility to [Air Pollutants results in increased abundance of the compound]] which results in decreased expression of TAB2 mRNA (PMID 34331613)
- [MIR149 mRNA affects the susceptibility to [Air Pollutants results in increased abundance of the compound]] which results in decreased expression of TAB2 protein (PMID 34331613)
- [MIR149 mRNA affects the susceptibility to [Air Pollutants results in increased abundance of the compound]] which results in decreased expression of TNF mRNA (PMID 34331613)
- [MIR149 mRNA affects the susceptibility to [Air Pollutants results in increased abundance of the compound]] which results in decreased expression of TNF protein (PMID 34331613)
- [Air Pollutants results in increased abundance of [the compound co-treated with Carbon co-treated with Sulfur Dioxide co-treated with Nitrogen Oxides]] which results in increased expression of MIR155 mRNA (PMID 31268311)
- [Air Pollutants results in increased abundance of the compound] which results in decreased expression of MIR155 (PMID 24257509)
- [[Vehicle Emissions results in increased abundance of Air Pollutants] which results in increased abundance of the compound] which results in increased expression of MIR15A mRNA (PMID 29980036)
- [Air Pollutants results in increased abundance of the compound] which results in decreased expression of MIR181A2HG mRNA (PMID 38156290)
- [Air Pollutants results in increased abundance of [the compound co-treated with Carbon co-treated with Sulfur Dioxide co-treated with Nitrogen Oxides co-treated with Carbon Monoxide]] which results in increased expression of MIR186 mRNA (PMID 31268311)
- [Air Pollutants results in increased abundance of the compound] which results in decreased expression of MIR191 mRNA (PMID 37037173)
- [Air Pollutants results in increased abundance of the compound analog] which results in decreased expression of MIR1915HG mRNA (PMID 38156290)
- [Air Pollutants results in increased abundance of the compound] which results in decreased expression of MIR1915HG mRNA (PMID 38156290)
- [Air Pollutants, Occupational results in increased abundance of the compound] which results in increased expression of MIR196B mRNA (PMID 27506416)
- [Air Pollutants results in increased abundance of [the compound co-treated with Carbon co-treated with Sulfur Dioxide co-treated with Nitrogen Oxides co-treated with Carbon Monoxide]] which results in increased expression of MIR197 mRNA (PMID 31268311)
- [[Vehicle Emissions results in increased abundance of Air Pollutants] which results in increased abundance of the compound] which results in decreased expression of MIR197 mRNA (PMID 29980036)
- [Air Pollutants results in increased abundance of the compound] which affects the secretion of MIR19B1 (PMID 36640488)
- [Air Pollutants results in increased abundance of the compound] which results in increased expression of MIR200B (PMID 37692372)
- [Air Pollutants, Occupational results in increased abundance of the compound] which results in increased expression of MIR200C mRNA (PMID 27506416)
- [Air Pollutants results in increased abundance of the compound] which results in increased expression of MIR200C (PMID 37692372)
- [Air Pollutants results in increased abundance of the compound analog] which results in decreased expression of MIR205HG mRNA (PMID 38156290)
- [Air Pollutants results in increased abundance of the compound] which results in decreased expression of MIR205HG mRNA (PMID 38156290)
- [[Vehicle Emissions results in increased abundance of Air Pollutants] which results in increased abundance of the compound] which results in decreased expression of MIR20A mRNA (PMID 29980036)
- [Air Pollutants, Occupational results in increased abundance of the compound] which results in increased expression of MIR21 mRNA (PMID 27506416)
- [Air Pollutants results in increased abundance of [Carbon co-treated with the compound]] which results in increased expression of MIR21 mRNA (PMID 31268311)
- [Air Pollutants results in increased abundance of [the compound co-treated with Carbon co-treated with Sulfur Dioxide co-treated with Nitrogen Oxides co-treated with Carbon Monoxide]] which results in increased expression of MIR21 mRNA (PMID 31268311)
- [Air Pollutants results in increased abundance of [the compound co-treated with Carbon co-treated with Sulfur Dioxide co-treated with Nitrogen Oxides]] which results in increased expression of MIR21 mRNA (PMID 31268311)
- [Air Pollutants results in increased abundance of the compound] which results in decreased expression of MIR21 (PMID 24257509)
- [the compound results in increased expression of MIR21] which results in increased phosphorylation of STAT3 (PMID 35304817)
- [the compound results in increased phosphorylation of STAT3 protein] which results in increased expression of MIR21 (PMID 35304817)
- tanshinone inhibits the reaction [the compound results in increased expression of MIR21 protein] (PMID 35304817)
- [Air Pollutants results in increased abundance of [the compound co-treated with Carbon co-treated with Sulfur Dioxide co-treated with Nitrogen Oxides]] which results in increased expression of MIR210 mRNA (PMID 31268311)
- [Air Pollutants results in increased abundance of the compound analog] which results in decreased expression of MIR210HG mRNA (PMID 38156290)
- [Air Pollutants results in increased abundance of the compound] which results in decreased expression of MIR210HG mRNA (PMID 38156290)
- [Air Pollutants results in increased abundance of the compound] which affects the secretion of MIR2115 (PMID 36640488)
- [Air Pollutants results in increased abundance of the compound] which results in decreased expression of MIR222 (PMID 24257509)
- [Air Pollutants results in increased abundance of [the compound co-treated with Carbon co-treated with Sulfur Dioxide co-treated with Nitrogen Oxides]] which results in increased expression of MIR23C mRNA (PMID 31268311)
- [Air Pollutants, Occupational results in increased abundance of the compound] which results in increased expression of MIR25 mRNA (PMID 27506416)
- [Air Pollutants, Occupational results in increased abundance of the compound] which results in increased expression of MIR26B mRNA (PMID 27506416)
- [Air Pollutants, Occupational results in increased abundance of the compound] which results in increased expression of MIR27B mRNA (PMID 27506416)
- [Air Pollutants results in increased abundance of [the compound co-treated with Carbon co-treated with Sulfur Dioxide co-treated with Nitrogen Oxides co-treated with Carbon Monoxide]] which results in increased expression of MIR2861 mRNA (PMID 31268311)
- [Air Pollutants results in increased abundance of the compound] which affects the secretion of MIR296 (PMID 36640488)
- [[Vehicle Emissions results in increased abundance of Air Pollutants] which results in increased abundance of the compound] which results in increased expression of MIR29A mRNA (PMID 29980036)
- [Air Pollutants, Occupational results in increased abundance of the compound] which results in increased expression of MIR302A mRNA (PMID 27506416)
- [Air Pollutants, Occupational results in increased abundance of the compound] which results in increased expression of MIR302B mRNA (PMID 27506416)
- [Air Pollutants, Occupational results in increased abundance of the compound] which results in increased expression of MIR30A mRNA (PMID 27506416)
- [Air Pollutants results in increased abundance of [Carbon co-treated with the compound]] which results in increased expression of MIR30A mRNA (PMID 31268311)
- [Air Pollutants results in increased abundance of [the compound co-treated with Carbon co-treated with Sulfur Dioxide co-treated with Nitrogen Oxides]] which results in increased expression of MIR30A mRNA (PMID 31268311)
- [Air Pollutants, Occupational results in increased abundance of the compound] which results in increased expression of MIR30D mRNA (PMID 27506416)
- [Air Pollutants results in increased abundance of the compound] which affects the secretion of MIR3127 (PMID 36640488)
- [Air Pollutants results in increased abundance of [the compound co-treated with Carbon co-treated with Sulfur Dioxide co-treated with Nitrogen Oxides]] which results in increased expression of MIR320A mRNA (PMID 31268311)
- [Air Pollutants results in increased abundance of [the compound co-treated with Carbon co-treated with Sulfur Dioxide co-treated with Nitrogen Oxides co-treated with Carbon Monoxide]] which results in increased expression of MIR342 mRNA (PMID 31268311)
- [Air Pollutants results in increased abundance of the compound] which results in increased expression of MIR34AHG mRNA (PMID 38156290)
- [Air Pollutants results in increased abundance of [the compound co-treated with Carbon co-treated with Sulfur Dioxide co-treated with Nitrogen Oxides co-treated with Carbon Monoxide]] which results in increased expression of MIR3654 mRNA (PMID 31268311)
- [Air Pollutants results in increased abundance of the compound] which results in decreased expression of MIR3682 mRNA (PMID 37586242)
- [Air Pollutants results in increased abundance of [the compound co-treated with Carbon co-treated with Sulfur Dioxide co-treated with Nitrogen Oxides co-treated with Carbon Monoxide]] which results in increased expression of MIR374B mRNA (PMID 31268311)
- MIR375 mutant form inhibits the reaction [the compound results in increased expression of TSLP mRNA] (PMID 23455502)
- [Air Pollutants results in increased abundance of the compound analog] which results in increased expression of MIR3929 mRNA (PMID 38156290)

Compound: Particulate Matter (MeSH D052638)
